Pathway figure: Intersection of glucose metabolism and NAD salvage
Paper: Targeting metabolic scavenging in pancreatic cancer. Costas A. Lyssiotis, et al. Clin Cancer Res. ;20(1):6-8. PMC3930347, F1
Candidate Homo sapiens genes, from OCR of the figure and alias matching: TIPARP, PARP14, PARP15, PARP4, PARP12, PARP11, PARP9, PARP1, PARP16, PARP10, TNKS2, PARP6, TNKS, PARP3, PARP8, PARP2, NAMPT

Caption: The intersection of glucose metabolism and NAD salvage. Glycolysis, depicted on the left, reduces 2 units of NAD+ per unit of glucose metabolized. The reducing equivalent stored in NADH can be transferred to the mitochondria to facilitate oxidative phosphorylation or can be oxidized back to NAD+ concurrent with the generation of lactate. In both cases, regeneration of NAD+ facilities continued glucose metabolism in glycolysis. The NAD salvage pathway is depicted on the right and recycles nicotinamide back into NAD+ after its metabolism by NAD+ consumers (e.g. SIRT1 or PARP1). Small molecule mediated inhibition of NAMPT, the rate limiting enzymes in NAD salvage, impairs pancreatic tumor growth.
